cobalamin-independent homocysteine transmethylase (5-methyltetrahydropteroyltriglutamate--homocysteine methyltransferase, metE, UniProt P25665)

Organism: Escherichia coli K-12
EC: 2.1.1.14

Reactions catalysed
Homocysteine +  N5-methyl--tetrahydropteroyl tri-L-glutamate => L-Methionine + Tetrahydropteroyltri-L-glutamate

Function
Involved in 5-methyltetrahydropteroyltriglutamate-homocysteine S-methyltransferase activity. Catalyzes the transfer of a methyl group from 5- methyltetrahydrofolate to homocysteine resulting in methionine formation.